# Ackermannviridae homing endonuclease with GIY-YIG motif
KEGG ortholog K27249

Functional classification:
  KEGG Orthology (KO) > Not Included in Pathway or Brite > Unclassified: genetic information processing > Viral proteins
